# rno-miR-150-5p

Organism: Homo sapiens
Source: miRTarBase
Content: experimentally tested microRNA to target interactions; genes are those of the organism named

Repressed targets with strong evidence (1):
- MYB (MYB proto-oncogene, transcription factor): qRT-PCR, Western blot, Other (site CAUUUGAAAACUUGUUUGGGAGA//CGUUGCACUUCUUUUUUGGGAGA); PMID 19892940
